Organism: Caulobacter sp. (strain K31)

Sub-pathway: lipid IV(A) from (3R)-3-hydroxytetradecanoyl-[acyl-carrier-protein] and UDP-N-acetyl-alpha-D-glucosamine
Step 6 of 6: Tetraacyldisaccharide 4'-kinase, gene lpxK (Caul_4542), UniProt B0T114, EC 2.7.1.130
  a lipid A disaccharide + ATP = a lipid IVA + ADP + H(+) [RHEA:67840]
  Evidence for the pathway: by sequence model

Pathway: lipid IV(A) biosynthesis (glycolipid biosynthesis) in Caulobacter sp. (strain K31).
